iEC1372_W3110: ROS Detoxification
Organism: Escherichia coli str. K-12 substr. W3110
2 reactions and 4 genes.
The model file names no subsystems; reactions are grouped by the subsystem or pathway that their identifiers have in BiGG, VMH, KEGG or MetaCyc, so a group may be only a fragment of its pathway.

1. Catalase (CAT), EC 1.11.1.21, 1.11.1.6
   2 Hydrogen peroxide => 2 H2O + O2  (cytosol)
   Genes: katE [Y7U_RS09075] or Y7U_RS17325
   Rhea 20309, 20310; KEGG R00009; MetaNetX MNXR96455 Closed in the default model.

2. Superoxide dismutase (SPODM), EC 1.15.1.1
   2 H+ + 2 Superoxide anion => Hydrogen peroxide + O2  (cytosol)
   Genes: Y7U_RS17500 or Y7U_RS08680
   Rhea 20696, 20699; KEGG R00275; MetaNetX MNXR104498 Closed in the default model.